Regulated entity: WWTR1
Type: protein
Organism: Homo sapiens
Identifier: Q9GZV5
Protein name: WW domain-containing transcription regulator protein 1

Curated causal relations that act on it:
- PPP1CA (Serine/threonine-protein phosphatase PP1-alpha catalytic subunit) up-regulates the activity of WWTR1 by dephosphorylation at Ser89 (AQHVRSHsSPASLQL), Ser311 (PYHSREQsTDSGLGL).
  Evidence (PMID 21189257; Homo sapiens): PP1A dephosphorylates TAZ at Ser-89 and Ser-311, promotes TAZ nuclear translocation, and stabilizes TAZ by disrupting the binding to the SCF E3 ubiquitin ligase.
- YES1 (Tyrosine-protein kinase Yes) up-regulates the activity of WWTR1 by phosphorylation at Tyr305 (PFLNGGPyHSREQST).
  Evidence (PMID 35041461; Homo sapiens, hepatoma cell line): Yes directly phosphorylates YAP and TAZ, resulting in their increased nuclear localization and transcriptional activity.Analysis by mass spectrometry identified Tyr391 and Tyr407 as the two phosphorylation sites of YAP, whereas Tyr305 was the sole phosphorylated residue of TAZ (Fig. 5F and fig. S4, A to C).
- METTL3 (N(6)-adenosine-methyltransferase catalytic subunit METTL3) increases the expression of WWTR1 by transcriptional regulation.
  Evidence (PMID 27117702; Homo sapiens, HEK-293 cell, HeLa cell): Here we find that METTL3 promotes translation of certain mRNAs including epidermal growth factor receptor (EGFR) and the Hippo pathway effector TAZ in human cancer cells.
- 14-3-3 (protein family: YWHAQ, YWHAB, SFN, YWHAG, YWHAE, YWHAZ, YWHAH) down-regulates WWTR1 by binding.
  Evidence (PMID 21084559; Homo sapiens): Phosphorylation of yap ser127 and of the corresponding sites in yki and taz generates a protein-binding motif for the 14-3-3 family proteins, which, upon binding by a 14-3-3 protein, leads to their cytoplasmic retention.
- AMOT/MPP5/INADL/LIN7C (complex: MPP5, PATJ, LIN7C) down-regulates WWTR1 by binding.
  Evidence (PMID 21145499; Mus musculus): Because we found that multiple domains of taz/yap interacted with multiple components of the crumbs complex, which include pals1, lin7c, patj, and the crumbs regulator amot, we propose that this multifactoral interaction serves to ensure that assembly of the hippo pathway and efficient phosphorylation of taz/yap is coupled only by the assembly of the crumbs complex, rather than by any single component.
- TJP2 (Tight junction protein 2) down-regulates WWTR1 by binding.
  Evidence (PMID 21808241; Homo sapiens): In addition, yap and taz interact with another tight junction protein zo-2, which was reported to increase nuclear localization of yap and tight-junction localization of taz.
- CDK1 (Cyclin-dependent kinase 1) down-regulates the activity of WWTR1 by phosphorylation at Thr326 (GCYSVPTtPEDFLSN), Ser90 (QHVRSHSsPASLQLG), Thr346 (TGENAGQtPMNINPQ), Ser105 (TGAGAAGsPAQQHAH).
  Evidence (PMID 26375055): We found that TAZ is phosphorylated in vitro and in vivo by the mitotic kinase CDK1 at S90, S105, T326, and T346 during the G2/M phase of the cell cycle. Interestingly, mitotic phosphorylation inactivates TAZ oncogenic activity
- CDK1 (Cyclin-dependent kinase 1) destabilizes WWTR1 by phosphorylation at Ser105 (TGAGAAGsPAQQHAH), Ser90 (QHVRSHSsPASLQLG), Thr285 (AVNPPTMtPDMRSIT).
  Evidence (PMID 26183396; Homo sapiens, HeLa cell): In this study, we found that Cdk1 (Cyclin-dependent kinase 1) directly phosphorylated TAZ on six novel sites independent of the Hippo pathway, which further resulted in TAZ degradation through proteasome system.
- CSNK1D (Casein kinase I isoform delta) down-regulates WWTR1 by phosphorylation at Ser314 (SREQSTDsGLGLGCY).
  Evidence (PMID 24715453; Homo sapiens): LATS1/2-mediated phosphorylation of a conserved serine in this region (Ser311 in human TAZ; Ser397 in human YAP) primes for further phosphorylation by CK1_/_ kinases (Ser314 on human TAZ; Ser400/403 in human YAP)
- CSNK1E (Casein kinase I isoform epsilon) down-regulates WWTR1 by phosphorylation at Ser314 (SREQSTDsGLGLGCY).
  Evidence (PMID 24715453; Homo sapiens): LATS1/2-mediated phosphorylation of a conserved serine in this region (Ser311 in human TAZ; Ser397 in human YAP) primes for further phosphorylation by CK1_/_ kinases (Ser314 on human TAZ; Ser400/403 in human YAP)
- CyclinB/CDK1 (complex: CDK1, CCNB1) down-regulates the activity of WWTR1 by phosphorylation at Thr326 (GCYSVPTtPEDFLSN), Ser105 (TGAGAAGsPAQQHAH), Ser90 (QHVRSHSsPASLQLG), Thr346 (TGENAGQtPMNINPQ).
  Evidence (PMID 26375055): We found that TAZ is phosphorylated in vitro and in vivo by the mitotic kinase CDK1 at S90, S105, T326, and T346 during the G2/M phase of the cell cycle. Interestingly, mitotic phosphorylation inactivates TAZ oncogenic activity
- GSK3B (Glycogen synthase kinase-3 beta) destabilizes WWTR1 by phosphorylation at Ser58 (SFFKEPDsGSHSRQS), Ser62 (EPDSGSHsRQSSTDS).
  Evidence (PMID 22692215; Homo sapiens, HEK-293T cell): GSK3 destabilizes TAZ. TAZS58A/S62A but not the TAZ S66A mutant diminished phos- phorylation by GSK3 , suggesting that Ser-58 and Ser-62 are important for GSK3  phosphorylation, whereas the Ser-66 is not (Fig. 4D).
- LATS1 (Serine/threonine-protein kinase LATS1) down-regulates WWTR1 by phosphorylation at Ser89 (AQHVRSHsSPASLQL).
  Evidence (PMID 22658639; Homo sapiens; Together,the YAP/TAZ-TEAD complex promotes proliferative and survival programs.): In response to high cell densities, activated LATS1/2 phosphorylates the WW-domain containing transcriptional co-activators YAP at Ser127 and TAZ at Ser89, promoting 14-3-3 binding and thereby inhibiting their translocation into the nucleus.
  Evidence (PMID 21808241; Homo sapiens; Together,the YAP/TAZ-TEAD complex promotes proliferative and survival programs.): Activated lats1/2 in turn phosphorylate and inhibit yap/taz transcription co-activators.
- LATS1/2 (protein family: LATS1, LATS2) down-regulates the activity of WWTR1 by phosphorylation at Ser89 (AQHVRSHsSPASLQL).
  Evidence (PMID 22658639; Homo sapiens): In response to high cell densities, activated LATS1/2 phosphorylates the WW-domain containing transcriptional co-activators YAP at Ser127 and TAZ at Ser89, promoting 14-3-3 binding and thereby inhibiting their translocation into the nucleus.
- LATS2 (Serine/threonine-protein kinase LATS2) down-regulates WWTR1 by phosphorylation at Ser89 (AQHVRSHsSPASLQL).
  Evidence (PMID 21808241; Homo sapiens; Together the YAP/TAZ-TEAD complex promotes proliferative and survival programs.): Activated lats1/2 in turn phosphorylate and inhibit yap/taz transcription co-activators
  Evidence (PMID 22658639; Homo sapiens; Together the YAP/TAZ-TEAD complex promotes proliferative and survival programs.): In response to high cell densities, activated LATS1/2 phosphorylates the WW-domain containing transcriptional co-activators YAP at Ser127 and TAZ at Ser89, promoting 14-3-3 binding and thereby inhibiting their translocation into the nucleus.
- AMOT (Angiomotin) down-regulates WWTR1 by relocalization.
  Evidence (PMID 21205866; Homo sapiens, HeLa cell; AMOT proteins, a family of proteins including AMOT, AMOTL1, and AMOTL2, interact extensively with multiple TJ components and are important for maintaining TJ integrity and epithelial cell polarity.): Our results indicate a potential tumor-suppressing role of AMOT family proteins as components of the Hippo pathway, and demonstrate a novel mechanism of YAP and TAZ inhibition by AMOT-mediated tight junction localization. These observations provide a potential link between the Hippo pathway and cell contact inhibition.
  Evidence (PMID 23431053; Homo sapiens; AMOT proteins, a family of proteins including AMOT, AMOTL1, and AMOTL2, interact extensively with multiple TJ components and are important for maintaining TJ integrity and epithelial cell polarity.): Yap/taz and angiomotin (amot) family proteins were shown to interact, resulting in yap/taz localization to tight junctions and inhibition through phosphorylation-dependent and -independent mechanisms.
- SCF-betaTRCP (complex: SKP1, CUL1, BTRC) destabilizes WWTR1 by ubiquitination.
  Evidence (PMID 23431053; Homo sapiens): Phosphorylation of YAP (S381) and TAZ (S311) by Lats1/2 primes subsequent phosphorylation events by casein kinase 1 (CK1d/e); this sequential phosphorylation results in recruitment of b-transducin repeat-containing proteins (b-TRCP; a subunit of the SCF ubiquitin E3 ligase) and consequently leads to degradation of YAP/TAZ